Reaction: 1,2-Diacyl-sn-glycerol(16:1(9Z)/20:5(5Z,8Z,11Z,14Z,17Z)) + Phosphatidylethanolamine(22:6(4Z,7Z,10Z,13Z,16Z,19Z)/18:2(9Z,12Z)) = 1-22:6(4Z,7Z,10Z,13Z,16Z,19Z)-2-lysophosphatidylethanolamine + Triacylglycerol (16:1(9Z)/20:5(5Z,8Z,11Z,14Z,17Z)/18:2(9Z,12Z))
Not balanced or not checked.
Compounds:
- 1,2-Diacyl-sn-glycerol(16:1(9Z)/20:5(5Z,8Z,11Z,14Z,17Z)) (MNXM1091529; biggM:12dgr1619Z205n3)
- Phosphatidylethanolamine(22:6(4Z,7Z,10Z,13Z,16Z,19Z)/18:2(9Z,12Z)) (MNXM1093916; biggM:pe226n3182n6)
- 1-22:6(4Z,7Z,10Z,13Z,16Z,19Z)-2-lysophosphatidylethanolamine (MNXM1091658; biggM:1agpe226)
- Triacylglycerol (16:1(9Z)/20:5(5Z,8Z,11Z,14Z,17Z)/18:2(9Z,12Z)) (MNXM1094207; biggM:tag1619Z205n3182n6)

The same reaction in each source database:
- BiGG: 1-22:6(4Z,7Z,10Z,13Z,16Z,19Z)-2-lysophosphatidylethanolamine + Triacylglycerol (16:1(9Z)/20:5(5Z,8Z,11Z,14Z,17Z)/18:2(9Z,12Z)) = 1,2-Diacyl-sn-glycerol(16:1(9Z)/20:5(5Z,8Z,11Z,14Z,17Z)) + Phosphatidylethanolamine(22:6(4Z,7Z,10Z,13Z,16Z,19Z)/18:2(9Z,12Z))

Names: Phospholipid: diacylglycerol acyltransferase (16:1(9Z)/20:5(5Z,8Z,11Z,14Z,17Z)/18:2(9Z,12Z))

Source identifiers: BiGG PLDAGAT_HDE_EPA_LNA_PE_16_c
MetaNetX MNXR161322
